MOB1B (MOB1, Mps One Binder kinase activator-like 1A (yeast))
Signalling relations curated in SPIKE. Organism: Homo sapiens.

Interacts with: MST1 (IP) [PMID 17347649]